Text mining of the figure suggests these Homo sapiens genes: SMAD2, TGFBR2, TGFBR1, RHO, MTOR

Caption: This figure illustrates Canonical (SMAD dependent) and Non-canonical (SMAD independent) TGF-β signaling pathways.11,75
Paper: Exploring TGF-β Signaling in Cancer Progression: Prospects and Therapeutic Strategies. Khansa Ali Sheikh, et al. Onco Targets Ther. 2025;18(NA). PMC11846535, F1
Pathway figure: This figure illustrates Canonical (SMAD dependent) and Non-canonical (SMAD independent) TGFB signaling pathways
